MNXR198688: D-Galactose:NADP+ 1-oxidoreductase

Reaction: galactitol (MNXM1233) + NADP(+) (MNXM5) = D-Galactose (MNXM1364488) + H(+) (MNXM1) + NADPH (MNXM738702)
Mass and charge balanced.
Compounds:
- galactitol (MNXM1233; chebi:16813), C6H14O6, charge 0, SMILES OC[C@@H](O)[C@H](O)[C@H](O)[C@@H](O)CO
- NADP(+) (MNXM5; chebi:58349), C21H25N7O17P3, charge -3, SMILES NC(=O)C1=CC=C[N+]([C@@H]2O[C@H](COP(=O)([O-])OP(=O)([O-])OC[C@H]3O[C@@H](N4C=NC5=C4N=CN=C5N)[C@H](OP(=O)([O-])[O-])[C@@H]3O)[C@@H](O)[C@H]2O)=C1
- D-Galactose (MNXM1364488; biggM:gal), C6H12O6, charge 0, SMILES OC[C@H]1O[C@H](O)[C@H](O)[C@@H](O)[C@H]1O
- H(+) (MNXM1; mnx:PROTON), H, charge 1, SMILES [H+]
- NADPH (MNXM738702; chebi:57783), C21H26N7O17P3, charge -4, SMILES NC(=O)C1=CN([C@@H]2O[C@H](COP(=O)([O-])OP(=O)([O-])OC[C@H]3O[C@@H](N4C=NC5=C4N=CN=C5N)[C@H](OP(=O)([O-])[O-])[C@@H]3O)[C@@H](O)[C@H]2O)C=CC1
EC numbers: 1.1.1.21 (aldose reductase)

The same reaction in each source database:
- BiGG GALOR (D-Galactose:NADP+ 1-oxidoreductase): Nicotinamide adenine dinucleotide phosphate + Galactitol = D-Galactose + H+ + Nicotinamide adenine dinucleotide phosphate - reduced
